Compound: D-Galactosaminoglycan
KEGG compound C03106

Reactions
N-Acetyl-D-galactosaminoglycan + H2O <=> D-Galactosaminoglycan + Acetate (R04146, EC 3.1.1.58)

Cross-references
PubChem: 6002
